MNXR146191: Toluene monooxygenase pWW0

Reaction: NADH (MNXM10) + H(+) (MNXM1) + p-xylene (MNXM3685) + O2 (MNXM735438) = 4-methylbenzyl alcohol (MNXM3500) + NAD(+) (MNXM8) + H2O (WATER)
Mass and charge balanced.
EC numbers: 1.14.13.-; 1.14.13.dw; 1.14.15.-

The same reaction in each source database:
- BiGG PXMO (Toluene monooxygenase pWW0): H2O H2O + Nicotinamide adenine dinucleotide + 4-methylbenzyl alcohol = H+ + Nicotinamide adenine dinucleotide - reduced + O2 O2 + P-methyltoluene
- ModelSEED rxn03600 (R05288): NADH + O2 + H+ + p-Xylene = H2O + NAD + 4-Tolylcarbinol
